Curated chemical-gene interactions, Comparative Toxicogenomics Database
Organism: organism not stated

Interactions in context:
- CYP2D6 affects the chemical synthesis of the compound (PMID 18359183)

Compound: 10-hydroxynortriptyline (MeSH C013567)
